Arginine and proline metabolism in Clostridioides difficile 630
Subsystem of Larocque2014 - Metabolic reconstruction of Clostridium difficile pathogenic strain 630 (iMLTC806cdf) (BioModels MODEL1409240004), a genome-scale metabolic model of Clostridioides difficile 630. It holds 16 reactions.

1. L-arginine carboxy-lyase (ID_602), EC 4.1.1.19
   L-arginine → CO2 + agmatine  (cytosol)

2. agmatine amidinohydrolase (ID_638), EC 3.5.3.11
   H2O + agmatine → putrescine + Urea  (cytosol)

3. acetyl-CoA:putrescine N-acetyltransferase (ID_493), EC 2.3.1.57
   acetyl-CoA + putrescine ⇌ coenzyme A + N-acetylputrescine  (cytosol)

4. putrescine aminotransferase (ID_295), EC 2.6.1.82
   pyruvate + putrescine → 4-aminobutyraldehyde + L-alanine  (cytosol)

5. 4-aminobutyraldehyde:NAD+ oxidoreductase (ID_42), EC 1.2.1.3
   H2O + NAD+ + 4-aminobutyraldehyde ⇌ NADH + H+ + 4-Aminobutanoate  (cytosol)

6. urea:bicarbonate ligase (ID_627), EC 6.3.4.6
   ATP + H+ + bicarbonate + Urea → phosphate + ADP + urea-1-carboxylate  (cytosol)

7. allophanate hydrolase (ID_367), EC 3.5.1.54
   H2O + urea-1-carboxylate → 2 CO2 + 2 ammonia  (cytosol)

8. amino-acid N-acetyltransferase (ID_311), EC 2.3.1.1
   acetyl-CoA + L-glutamate → coenzyme A + N-acetyl-L-glutamate  (cytosol)

9. N2-Acetyl-L-ornithine:L-glutamate N-acetyltransferase (ID_278), EC 2.3.1.35
   L-glutamate + N-acetyl-L-ornithine ⇌ L-ornithine + N-acetyl-L-glutamate  (cytosol)

10. acetylglutamate kinase (ID_635), EC 2.7.2.8
   ATP + N-acetyl-L-glutamate → ADP + N-acetylglutamyl-phosphate  (cytosol)

11. N-acetyl-gamma-glutamyl-phosphate reductase (ID_106), EC 1.2.1.38
   H+ + NADPH + N-acetylglutamyl-phosphate → phosphate + NADP+ + N-acetyl-L-glutamate 5-semialdehyde  (cytosol)

12. acetylornithine transaminase (ID_748), EC 2.6.1.11
   L-glutamate + N-acetyl-L-glutamate 5-semialdehyde → 2-oxoglutarate + N-acetyl-L-ornithine  (cytosol)

13. acetylornithine amidohydrolase (ID_747), EC 3.5.1.16
   H2O + N-acetyl-L-ornithine → acetate + L-ornithine  (cytosol)

14. ornithine carbamoyltransferase (ID_467), EC 2.1.3.3
   carbamoyl-phosphate + L-ornithine ⇌ phosphate + L-citrulline  (cytosol)

15. L-arginine iminohydrolase (ID_337), EC 3.5.3.6
   H2O + L-arginine ⇌ ammonia + L-citrulline  (cytosol)

16. proline racemase (ID_135), EC 5.1.1.4
   L-proline → D-proline  (cytosol)